Cryba2 (MGI:MGI:104336)
GO-CAM causal activity model. Organism: Mus musculus.

Annotated activities:
- Cryba2 has identical protein binding; input Cryba2 [PMID 14717595]
- Cryba2 acts causally upstream of or within lens development in camera-type eye [PMID 21212184]
- Cryba2 has structural constituent of eye lens [PMID 14717595]